A compound

Properties:
Sequence: Gly Thr Ser Leu Ser Pro Pro Pro Glu Ser Ser Gly Ser Arg Gln Gln Pro Gly Leu Ser Ala Pro His Ser Arg Gln Ile Pro Ala Pro Gln Gly Ala Val Leu Val Gln Arg Glu Lys Asp Leu Pro Asn Tyr Asn Trp Asn Ser Phe Gly Leu Arg Phe-NH2
Type: Peptide
Organism: Homo sapiens

Classification:
Bioactive peptides > Hypothalamic hormones > this compound

This compound is Kisspeptin-54.
KEGG compound C16090
Also called: Metastin

Cross-references:
PubChem: 47205400
ChEBI: 80304
NIKKAJI: J2.797.759F
